MNXR117553: reaction in the MetaNetX namespace

Reaction: a monoglyceride + a fatty acid = a 1,3-diglyceride + H2O
Not balanced or not checked.
EC numbers: 3.1.1

The same reaction in each source database:
- MetaCyc RXN-12433: a 1,3-diglyceride + H2O => a monoglyceride + a fatty acid
